The mechanism of SLS
Spliced leader RNA silencing (SLS) - a programmed cell death pathway in Trypanosoma brucei that is induced upon ER stress. Shulamit Michaeli. Parasit Vectors. 2012;5:107-107. PMC3414811, F3

The mechanism of SLS. In trypanosomes all mRNA aretrans-spliced. In this process, the exon or spliced leader is donated to the mRNA from a small RNA, the spliced leader RNA. The SL RNA is transcribed and assembled in a distinct nuclear site that was termed the SL factory [], where the SL RNA is transcribed, modified and assembles with its binding protein. Under stress that perturbs the ER homeostasis such as blocking translocation of proteins across the ER membrane (via RNAi silencing of SRP receptor, SEC61, or SEC63) or by prolonged exposure to chemicals such as DTT and 2DG or under drastic pH changes, the SLS pathway is induced. The hallmarks of SLS are shut-off in SL RNA transcription due to the inability of tSNA42 to bind to the SL RNA promoter, leading to the accumulation of the tSNAP42 in the nucleus. The shut-off of SL RNA transcription leads to marked reduction in mRNA production and to induction of apoptosis. One key kinase in this pathway is PK-3, a serine-threonine kinase that transmits the signal from the ER to the nucleus. Despite the fact that trans-splicing is inhibited during SLS, the level of certain mRNAs is increased. These mRNAs may lead the synthesis of proteins that are essential for executing SLS.

Text mining of the figure suggests these Homo sapiens genes: TBP, EIF2A, SEC63
